Automatic matches of the figure's words to Homo sapiens gene names (unchecked): ALX1, HOXB2, CITED2, NFIC, HOXB1, EIF2B1, CARM1, CRX, NKX2-1, CDH2, TDG, CUX1, ETS2, MAFG, MSX1, GATA1, HNF1A, WT1, MYB, HIPK2, UBTF, SH3GL1, RXRG, PTMA, SNIP1, NFATC2, CSK, FHL2, VDR, ETS1, FGFR1, TP73, HNF4A, HIF1A, MDM2, DAXX, THRA, TCF3, PPARG, CTBP1, PML, E2F1, NCOA2, HTT, CSNK2A2, SRF, ACVR1, KAT2B, MYC, EWSR1, PRKCD, NCOA1, STAT3, CTNNB1, BRCA1, JUN, SMAD2, CSNK2A1, ESR1, AR, SRC, TP53, GCM1, CNOT3, SS18L1, MYBL1, EBF1, KLF13, SRCAP, KLF4, STAT4, POU1F1, HLF, HOXB7, SOX9, HOXB6, HOXB9, TACC2, HOXA10, MBD2, NPAS2, ACTA2, SND1, MAF, JDP2, NFE2, GABPA, TRIP10, AP1B1, SPIB, KAT2A, HOXA9, EGR1, DACH1, PROX1, SREBF2, CREM, SREBF1, ZBTB17, MYBL2, HSF1, ELK1, SPR, SUV39H1, CEBPA, RPS6KA1, CREB1, YWHAH, DDX5, IKBKG, KPNA2, STAT2, CHUK, IRF3, CREBBP, STAT1, IRF7, NUP98, SMAD4, NR3C1, AIRE, NFIA, EID3, ZBTB2, ZNF639, HOXB4, HOXB3, MSH6, ONECUT1, TRAM2, GMEB2, TRERF1, MAML2, CAMK4, NFATC4, HOXA11, MDC1, GMEB1, CITED1, MAML1, TGS1, MGMT, GAK, PAX5, ELF3, PELP1, MSH2, BCL3, E2F5, SMAD3, NFE2L2, RBBP4

Caption: Our analysis identified CREBBP as a key network driver gene for Long COVID, supported by existing literature, with 273 total interactions (153 incoming, 120 outgoing). Connected genes are represented by three shapes based on network control properties: ellipses for critical genes (removal increases the required driver nodes), diamonds for ordinary genes (removal maintains the driver nodes), and round rectangles for redundant genes (removal preserves the control). The three most enriched pathways are shown in green, purple, and blue, with node sizes proportional to their K-degree (network connectivity)
Paper: Integrative multi-omics framework for causal gene discovery in Long COVID. Sindy Pinero, et al. PLoS Comput Biol. 2025 Dec;21(12). PMC12677781, F5
Pathway figure: Network plot highlighting a network driver gene for Long COVID
